SynGO synapse annotation of Vamp4
Organism: Mus musculus
Type: Gene Ontology causal activity model
Rationale: Expression of VAMP4 was investigated in area CA1 of the hippocampus by immunocytochemistry and immunoelectron microscopy. While prominent immunofluorescence staining was observed in the cell body layer (stratum pyramidale), distinct labeling was also observed in subsets of nerve terminals. Immuno-EM revealed sparse labeling of vesicular structures in presynaptic nerve ending, consistent with its presence on presynaptic endosomes. 5/2/2017 Pim - Based on the known transmembrane topology of the protein, the "integral component of ... membrane" term was chosen.. Experimental description: Dissociated hippocampal cultures were prepared from syb2 or SNAP-25 knockout mice and their littermate controls or Sprague Dawley rats using described protocols.

Annotated activities:
1. activity of Vamp4 [confocal microscopy, electron microscopy, immunodetection assay: PMID 22406549]
   occurs in: presynaptic endosome membrane (part of hippocampal formation) [PMID 22406549]

Gene products: Vamp4